Enniatin biosynthesis in Fusarium oxysporum (Fusarium vascular wilt)

Class: Antibiotic biosynthesis

Member: Enniatin synthetase, gene ESYN1, UniProt A0A0A1EA36, EC 6.1.2.-, 2.1.1.-
  Cofactors: pantetheine 4'-phosphate
  Function: Nonribosomal peptide synthetase that synthesizes enniatin by coupling three D-hydroxycarboxylic acids and three L-amino acids via amide and ester bonds in an alternating fashion (PubMed:25398283, PubMed:28946884, PubMed:28955446). Whereas ESYN1 can accept different amino acids as precursors (L-valine, L-isoleucine or L-leucine), only one species of D-hydroxycarboxylic acid can be found in natural enniatin isolates (D-hydroxyisovaleric acid, D-Hiv) (PubMed:25398283, PubMed:28955446). D-Hiv stems from L-valine deanimation by a valine aminotransferase to 2-keto-isovaleric acid (2-Kiv), which becomes subsequently reduced by a keto-isovaleric acid reductase (KivR) to D-Hiv (PubMed:25398283, PubMed:28946884, PubMed:28955446).
  Evidence for the pathway: experimental (PMID:25398283, PMID:28946884, PMID:28955446)
